A compound

[Properties]
Formula: C9H16O9
Exact mass: 268.0794
Mol weight: 268.22

[Reactions]
2-O-(alpha-D-Glucopyranosyl)-3-phospho-D-glycerate + H2O <=> this compound + Orthophosphate (R09664, EC 3.1.3.85)
ADP-glucose + D-Glycerate <=> this compound + ADP (R09665, EC 2.4.1.268)
this compound + Orthophosphate <=> D-Glucose 1-phosphate + D-Glycerate (R11959, EC 2.4.1.352)
this compound + H2O <=> D-Glucose + D-Glycerate (R12250, EC 3.2.1.208)

This compound is 2-O-(alpha-D-Glucopyranosyl)-D-glycerate.
KEGG compound C19792
Also called: (R)-2-(alpha-D-Glucopyranosyloxy)-3-hydroxypropanoate

[Cross-references]
PubChem: 135626259
PDB-CCD: 9WN[PDBj]
